Ligand: Sema4d
Organism: Mus musculus
Protein name: Semaphorin-4D

Receptors in cell-cell communication lists:
- Plxnb1 (Plexin-B1): listed by Baccin 2020, Cain 2020, CellChatDB v2, CellTalkDB, ConnectomeDB2025, LIANA mouse consensus, NicheNet v1, OmniPath ligrecextra, Skelly 2018; SEMA4 signalling; cell-cell contact; inferred from the human pair; stimulation; membrane ligand; curators' verdict: not expressed; PMID 27533782, 22189792, 20858260, 10520995, 11937491, 12198496, 17244710, 20877282, 24043639, 11245885
- Plxnb2 (Plexin-B2): listed by Baccin 2020, Cain 2020, CellChatDB v2, CellTalkDB, ConnectomeDB2025, LIANA mouse consensus, NicheNet v1, OmniPath ligrecextra, Skelly 2018; SEMA4 signalling; cell-cell contact; inferred from the human pair; stimulation; membrane ligand; curators' verdict: correct; PMID 27533782, 19948886, 15330859, 11245885, 26633812
- Cd72 (B-cell differentiation antigen CD72): listed by Baccin 2020, Cain 2020, CellChatDB v2, CellTalkDB, ConnectomeDB2025, LIANA mouse consensus, OmniPath ligrecextra, Skelly 2018; SEMA4 signalling; cell-cell contact; inferred from the human pair; membrane ligand; curators' verdict: correct; PMID 22325954, 12882840, 11114375, 20038643, 31693461, 17244710, 29971044
- Erbb2 (Receptor tyrosine-protein kinase erbB-2): listed by Baccin 2020, Cain 2020, CellTalkDB, LIANA mouse consensus, NicheNet v1, OmniPath ligrecextra, Skelly 2018; predicted; membrane ligand; curators' verdict: not expressed; PMID 15210733
- Met (Hepatocyte growth factor receptor): listed by Baccin 2020, Cain 2020, CellTalkDB, LIANA mouse consensus, NicheNet v1, Skelly 2018; membrane ligand; curators' verdict: incorrect; PMID 23203808, 22189792, 12198496
- Plxnb3 (Plexin-B3): listed by CellChatDB v2, LIANA mouse consensus; SEMA4 signalling; cell-cell contact; PMID 27533782
- Ptprc (Receptor-type tyrosine-protein phosphatase C): listed by ConnectomeDB2025, NicheNet v1; inferred from the human pair; predicted; PMID 8955171
- D3YVY2: listed by OmniPath ligrecextra; stimulation; PMID 12198496
- Met+Plxnb1: listed by Baccin 2020; membrane ligand; curators' verdict: correct; PMID 22189792
- Plxna2 (Plexin-A2): listed by CellTalkDB; PMID 20881961